A pathway in Homo sapiens.

Steps of the pathway (the order is not curated; it follows the arrows of the diagram):
1. KIT {Ub} -> KIT {Ub}
2. SHC1 {P} -> GRB2
3. GRB2 -> PTPN11 {P}
4. GRB2 -> SOS1
5. PTPN11 {P} -> GAB2 {P}
6. GAB2 {P} -> PIK3R1 {P}
7. SOS1 -> HRAS {GTP}
8. HRAS {GTP} -> RAF1 {P}
9. RAF1 {P} -> MAP2K1 {P} (dashed line; Activation of RAF induces the phosphorylation and activation of MEKs)
10. MAP2K1 {P} -> MAPK14 {P} + MAPK8 {P} (dashed line)
11. BTK {P} -> PLCG1 {P} (dashed line)
12. PLCG1 {P} -> PRKCB1 + PRKCA (dashed line)
13. TEC -> DOK1 {P}
14. DOK1 {P} -> INPP5D
15. DOK1 {P} -> CRKL
16. DOK1 {P} -> PLCG1 {P}
17. CRKL -> PIK3R1 {P} + CBL {P}
18. JAK2 {P} -> STAT3 {P} + STAT1 {P} + STAT5A {P} (dashed line)
19. STAT3 {P} -> STAT3 (dashed line)
20. SOCS1 -> GRB2
21. SOCS1 -> VAV1 {P}
22. SOCS6 -> GRB2
23. GRB10 -> AKT1 {P}
24. AKT1 {P} -> BAD + FOXO3A
25. AKT1 {P} -> MTOR (MAPT) {P} (dashed line)
26. MTOR (MAPT) {P} -> RPS6KB1 {P} (dashed line)
27. STAT1 {P} -> STAT1 (dashed line)
28. Phospholipase D -> PRKCB1 (dashed line)
29. LYN -> DOK1 {P}
30. PTPN6 -> KIT {Ub}
31. CRK {P} -> PIK3R1 {P}
32. STAT5B -> STAT5A
33. STAT5A -> STAT5A (dashed line)
34. CBL {P} -> PIK3R1 {P}
35. PIK3R2 -> AKT1 {P} (dashed line)
36. MAP2K2 {P} -> MAPK1 {P} (dashed line)
37. RPS6KA1 -> RPS6 (dashed line)
38. RPS6KA3 {P} -> RPS6KB1 (dashed line)
39. MAPK3 {P} -> MAPK1 (dashed line)
40. EP300 -> MITF
41. MITF drives transcription or translation of SNAI2 RNA (this step -> SNAI1 RNA (transcription/translation))
42. MITF drives transcription or translation of JUNB RNA (this step -> BCL2 RNA (transcription/translation))
43. MITF drives transcription or translation of TBX2 RNA
44. RPS6KA1 -> MITF
45. MAPK3 -> MITF

Also drawn, without a connecting line: MAPK8

Gene products (59): RPS6KA1, RPS6KA3, AKT1, DOK1, CRK, EP300, KITLG, KIT, VAV1, FOS, GAB2, TEC, BCL2, MAP2K2, GRB7, SHC1, SH2B2, FYN, CRKL, SNAI2, JAK2, TBX2, PIK3R2, STAT5B, SOCS1, PLCG1, SNAI1, BTK, GRB10, LYN, MATK, PTPN6, CBL, SOCS6, RPS6, MAPT, SOS1, RAF1, MAP2K1, INPP5D, STAT3, STAT1, MAPK1, FOXO3, GRB2, MAPK3, PTPN11, RPS6KB1, STAT5A, JUNB, PRKCA, BAD, PRKCB, MAPK8, MAPK14, PIK3R1, SRC, MITF, HRAS

This is the pathway: Kit receptor signaling
Organism: Homo sapiens. WikiPathways WP304.
Classified as: cytokine mediated signaling pathway; Stem Cell Factor signaling pathway

Kit is a cytokine receptor that belongs to the type III receptor tyrosine kinase family. It is structurally similar to platelet-derived growth factor recpetors (PDGFRs), colony stimulating factor-1 receptor and fms-like tyrosine kinase. Kit signaling is plays important role in a number of physiological processes including erythropoiesis, lymphopoiesis, mast cell development and function, megakaryopoiesis, gametogenesis and melanogenesis. Sequence alterations in the c-kit gene are found to be associated with different cancers including hematopoietic malignancies, gastrointestinal stromal tumors, germ cell tumors, small-cell lung cancer and pancreatic cancer. The primary ligand for kit receptor is stem cell factor (SCF). It is also known as Kit ligand, steel factor or mast cell growth factor. SCF is a glycosylated, non-covalent homodimer. Alternative splicing and proteolytic cleavage results in soluble and membrane bound forms of the protein. that binds to two KIT monomers. Binding of SCF to KIT results in the dimerization of the receptor and its autophsphorylation. The residues that are known to get phosphorylated upon ligand binding include Tyr568, Tyr570, Tyr703, Tyr721, Tyr730, Tyr823, Tyr 900 and Tyr936. Signaling events downstream of the KIT receptor are well studied. Among the signaling cascades that are activated are the Ras/Raf/MEK/MAPK and the PI3K/AKT/RPS6K pathways. KIT stimulation is also known to activate the JAK/STAT and PLC/PKC signaling pathways. Among the other key proteins that are regulated by KIT are the kinases BTK, TEC, LYN, SRC, FYN and JNK. Regulation of KIT receptor tyrosine kinase occurs through many mechanisms. Activated KIT receptors are degraded via CBL, a E3 ubiquitin-protein ligase. CBL induces the degradation of the receptor via the proteasome or lysosome. KIT can also be dephosphorylated and inactivated by the protein tyrosine phosphatase Shp1. Also, activation of protein kinase C results in a negative feedback loop, wherein it phosphorylates specific serine residues leading to the inactivation of KIT. 
  
Please access this pathway at NetSlim database.

If you use this pathway, please cite the following paper:
Kandasamy, K., Mohan, S. S., Raju, R., Keerthikumar, S., Kumar, G. S. S., Venugopal, A. K., Telikicherla, D., Navarro, J. D., Mathivanan, S., Pecquet, C., Gollapudi, S. K., Tattikota, S. G., Mohan, S., Padhukasahasram, H., Subbannayya, Y., Goel, R., Jacob, H. K. C., Zhong, J., Sekhar, R., Nanjappa, V., Balakrishnan, L., Subbaiah, R., Ramachandra, Y. L., Rahiman, B. A., Prasad, T. S. K., Lin, J., Houtman, J. C. D., Desiderio, S., Renauld, J., Constantinescu, S. N., Ohara, O., Hirano, T., Kubo, M., Singh, S., Khatri, P., Draghici, S., Bader, G. D., Sander, C., Leonard, W. J. and Pandey, A. (2010). NetPath: A public resource of curated signal transduction pathways.  Genome Biology . 11:R3.

Diagram labels: Kit receptor signaling pathway; LEGEND; Protein; mRNA; Enzyme complex; Protein-protein interaction; Leads to through unknown mechanism; Positive regulation of gene expression; Negative regulation of gene expression; Auto catalysis; Acetylation; Deacetylation; Phosphorylation; Dephosphorylation; Sumoylation; Desumoylation; Ubiquitination; Deubiquitination; Methylation; Demethylation; Palmitoylation; Proteolytic cleavage; Inhibition; Transport; Induced catalysis; Translocation; Plasma membrane; Cytoplasm; Extracellular; Endosome; Endoplasmic reticulum; Golgi apparatus; Mitochondrion; Nucleus
References:
- Kandasamy K et al. (2010) NetPath: a public resource of curated signal transduction pathways. Genome Biol. PMID 20067622